(S)-3-Hydroxyisobutyric acid (cpd23281) in ModelSEED biochemistry

formula C4H7O3, charge -1, mass 104.0; SMILES C[C@@H](CO)C(=O)[O-]; InChIKey DBXBTMSZEOQQDU-VKHMYHEASA-M

Synonyms: (2S)-3-hydroxy-2-methylpropanoate; (S)-3-OH-iso-but; (S)-3-OH-isobutyrate; (S)-3-hydroxy-2-methylpropanoate; (S)-3-hydroxy-isobutanoate; (S)-3-hydroxy-isobutyrate; propanoic acid, 3-hydroxy-2-methyl-

MetaCyc CPD-12175; ChEBI 62638; BiGG 3hmp

Formed in:
- H2O + (S)-3-Hydroxy-2-methylpropionyl-CoA => CoA + H+ + (S)-3-Hydroxyisobutyric acid (rxn17759, EC 3.1.2.4)
Consumed in:
- NAD + (S)-3-Hydroxyisobutyric acid <=> NADH + H+ + (S)-Methylmalonate semialdehyde (rxn17758, EC 1.1.1.31)